hypothetical protein (PA3267)

Organism: Pseudomonas aeruginosa PAO1
Location: Cytoplasmic Membrane
General function: metabolic process, transmembrane transport
Specific function: transferase activity, transferring acyl groups

Gene Ontology:
Component: integral component of membrane
Function: transferase activity, transferring acyl groups
Process: metabolic process; transmembrane transport